L-proline biosynthesis in Laribacter hongkongensis (strain HLHK9)

Class: Amino-acid biosynthesis

Sub-pathway: L-glutamate 5-semialdehyde from L-glutamate
Step 1 of 2: Glutamate 5-kinase, gene proB (LHK_00056), UniProt C1D9T9, EC 2.7.2.11
  L-glutamate + ATP = L-glutamyl 5-phosphate + ADP [RHEA:14877]
  Location: Cytoplasm
  Evidence for the pathway: by sequence model
Step 2 of 2: Gamma-glutamyl phosphate reductase, gene proA (LHK_03201), UniProt C1D6E4, EC 1.2.1.41
  L-glutamate 5-semialdehyde + phosphate + NADP(+) = L-glutamyl 5-phosphate + NADPH + H(+) [RHEA:19541]
  Location: Cytoplasm
  Function: Catalyzes the NADPH-dependent reduction of L-glutamate 5-phosphate into L-glutamate 5-semialdehyde and phosphate. The product spontaneously undergoes cyclization to form 1-pyrroline-5-carboxylate.
  Evidence for the pathway: by sequence model
